MNXR116003: L-glycol dehydrogenase

Reaction: NAD(P) + an L-glycol = NAD(P)H + a 2-hydroxycarbonyl compound
Not balanced or not checked.
Compounds:
- NAD(P) (MNXM137; metacycM:NAD-P-OR-NOP), C21H25N7O14P2*, charge -1, SMILES [*]O[C@@H]1[C@H](O)[C@@H](COP(=O)([O-])OP(=O)([O-])OC[C@H]2O[C@@H]([N+]3=CC=CC(C(N)=O)=C3)[C@H](O)[C@@H]2O)O[C@H]1N1C=NC2=C(N)N=CN=C21
- an L-glycol (MNXM3038; chebi:27636), C2H5O2*, charge 0, SMILES [*][C@@H](O)CO
- NAD(P)H (MNXM162231; metacycM:NADH-P-OR-NOP), C21H26N7O14P2*, charge -2, SMILES [*]O[C@@H]1[C@H](O)[C@@H](COP(=O)([O-])OP(=O)([O-])OC[C@H]2O[C@@H](N3C=CCC(C(N)=O)=C3)[C@H](O)[C@@H]2O)O[C@H]1N1C=NC2=C1N=CN=C2N
- a 2-hydroxycarbonyl compound (MNXM733551; metacycM:A-2-HYDROXYCARBONYL-COMPOUND), C2H3O2*, charge 0, SMILES [*]C(O)C=O
EC numbers: 1.1.1.185 (L-glycol dehydrogenase)

The same reaction in each source database:
- MetaCyc L-GLYCOL-DEHYDROGENASE-RXN: an L-glycol + NAD(P)+ = a 2-hydroxycarbonyl compound + NAD(P)H + H+
